Reaction: Glycogen (MNXM738131) [side 1] = Glycogen (MNXM738131) [side 2]
Mass and charge balanced. Transport between compartments.

The same reaction in each source database:
- ModelSEED: Glycogen [outside] = Glycogen [inside]
- ModelSEED: Glycogen [inside] = Glycogen [outside]
- VMH: Glycogen [cytosol] => Glycogen [extracellular]

Names: Glycogen transport in; GLYCOGENt; Glycogen transport via autophagy; Glycogen vacuolar 'transport' via autophagy; GLCNtv; Glycogen transport in (extracellular to periplasm); GLYCOGENtex; Glycogen transport in (periplasm); GLYCOGENtpp

Source identifiers: ModelSEED rxn05580, ModelSEED rxn13298, ModelSEED rxn30289, ModelSEED rxn30290, VMH HMR_9728
MetaNetX MNXR145031
